Pathway: lipopolysaccharide biosynthesis
Organism: Yersinia pseudotuberculosis serotype O:1b (strain IP 31758)

Class: Bacterial outer membrane biogenesis

Member: Bifunctional polymyxin resistance protein ArnA, gene arnA (YpsIP31758_1727), UniProt A7FHH4, EC 2.1.2.13, 1.1.1.305
  UDP-alpha-D-glucuronate + NAD(+) = UDP-beta-L-threo-pentopyranos-4-ulose + CO2 + NADH [RHEA:24702]
  UDP-4-amino-4-deoxy-beta-L-arabinose + (6R)-10-formyltetrahydrofolate = UDP-4-deoxy-4-formamido-beta-L-arabinose + (6S)-5,6,7,8-tetrahydrofolate + H(+) [RHEA:24706]
  Evidence for the pathway: by sequence model
Member: UDP-4-amino-4-deoxy-L-arabinose--oxoglutarate aminotransferase, gene arnB (YpsIP31758_1723), UniProt A7FHH2, EC 2.6.1.87
  UDP-4-amino-4-deoxy-beta-L-arabinose + 2-oxoglutarate = UDP-beta-L-threo-pentopyranos-4-ulose + L-glutamate [RHEA:24710]
  Cofactors: pyridoxal 5'-phosphate
  Evidence for the pathway: by sequence model
Member: Probable 4-deoxy-4-formamido-L-arabinose-phosphoundecaprenol deformylase ArnD, gene arnD (YpsIP31758_1728), UniProt A7FHH5, EC 3.5.1.n3
  4-deoxy-4-formamido-alpha-L-arabinopyranosyl di-trans,octa-cis-undecaprenyl phosphate + H2O = 4-amino-4-deoxy-alpha-L-arabinopyranosyl di-trans,octa-cis-undecaprenyl phosphate + formate [RHEA:27734]
  Function: Catalyzes the deformylation of 4-deoxy-4-formamido-L-arabinose-phosphoundecaprenol to 4-amino-4-deoxy-L-arabinose-phosphoundecaprenol. The modified arabinose is attached to lipid A and is required for resistance to polymyxin and cationic antimicrobial peptides.
  Evidence for the pathway: by sequence model
Member: Probable 4-amino-4-deoxy-L-arabinose-phosphoundecaprenol flippase subunit ArnE, gene arnE (YpsIP31758_1730), UniProt A7FHH7
  Location: Cell inner membrane; Multi-pass membrane protein
  Function: Translocates 4-amino-4-deoxy-L-arabinose-phosphoundecaprenol (alpha-L-Ara4N-phosphoundecaprenol) from the cytoplasmic to the periplasmic side of the inner membrane.
  Evidence for the pathway: by sequence model
Member: Probable 4-amino-4-deoxy-L-arabinose-phosphoundecaprenol flippase subunit ArnF, gene arnF (YpsIP31758_1731), UniProt A7FHH8
  Location: Cell inner membrane; Multi-pass membrane protein
  Function: Translocates 4-amino-4-deoxy-L-arabinose-phosphoundecaprenol (alpha-L-Ara4N-phosphoundecaprenol) from the cytoplasmic to the periplasmic side of the inner membrane.
  Evidence for the pathway: by sequence model
Member: 2-dehydro-3-deoxyphosphooctonate aldolase, gene kdsA (YpsIP31758_2062), UniProt A7FIF7, EC 2.5.1.55
  D-arabinose 5-phosphate + phosphoenolpyruvate + H2O = 3-deoxy-alpha-D-manno-2-octulosonate-8-phosphate + phosphate [RHEA:14053]
  Location: Cytoplasm
  Evidence for the pathway: by sequence model
Member: 3-deoxy-manno-octulosonate cytidylyltransferase, gene kdsB (YpsIP31758_2571), UniProt A7FJV8, EC 2.7.7.38
  3-deoxy-alpha-D-manno-oct-2-ulosonate + CTP = CMP-3-deoxy-beta-D-manno-octulosonate + diphosphate [RHEA:23448]
  Location: Cytoplasm
  Function: Activates KDO (a required 8-carbon sugar) for incorporation into bacterial lipopolysaccharide in Gram-negative bacteria.
  Evidence for the pathway: by sequence model
